Proposed model for the induction of DHN-melanin biosynthesis
Mitogen-Activated Protein Kinase Cross-Talk Interaction Modulates the Production of Melanins in Aspergillus fumigatus. Adriana Oliveira Manfiolli, et al. mBio. 2019 Mar-Apr;10(2):e00215-19. PMC6437049, F8

Proposed model for the induction of DHN-melanin biosynthesis. The cAMP pathway activates the melanin cluster via protein kinase catalytic subunit 1 (PkaC1), as previously reported (, ). The GPCR GprM, which interacts with GpaA, activates the MpkB pathway. MpkB activation affects MpkA, which regulates the DHN-melanin gene cluster. Finally, the transcription factor RlmA directly regulates the expression of the melanin genes by directly binding the pksP promoter (). Parallel to the expression of the DHN-melanin gene cluster, the activation of MpkB influences the HmgA activity, promoting the accumulation of pyomelanin. ACYA, adenylate cyclase; PKAR, PKA regulatory subunit.

Automatic matches of the figure's words to Homo sapiens gene names (unchecked): RHO, RHOD, RHOA, RHOB, RHOC, ATP8A2, KRAS, HRAS, NRAS, PRKCA, MAP2K2, MDH1, HSD17B12
